Methionine Degradation (SEED subsystem)

Functional roles, each with the reactions it catalyses.

Pyruvate dehydrogenase E1 component (EC 1.2.4.1)
  CO2 + 2-Hydroxyethyl-ThPP <=> Pyruvate + TPP + H+ (rxn00011)
  Lipoamide + 2-Hydroxyethyl-ThPP <=> TPP + S-Acetyldihydrolipoamide (rxn02342)
Adenosylhomocysteinase (EC 3.3.1.1)
  H2O + S-Adenosyl-homocysteine <=> Homocysteine + Adenosine (rxn00141)
Cystathionine beta-synthase (EC 4.2.1.22)
  L-Serine + Homocysteine <=> H2O + Cystathionine (rxn00953)
Cystathionine gamma-lyase (EC 4.4.1.1)
  H2O + L-Cysteine <=> NH3 + Pyruvate + H+ + H2S (rxn00566)
  H2O + Cystathionine <=> NH3 + L-Cysteine + 2-Oxobutyrate (rxn00742)
S-adenosylhomocysteine nucleosidase (EC 3.2.2.9)
  H2O + S-Adenosyl-homocysteine <=> Adenine + S-Ribosylhomocysteine (rxn00143)
  H2O + 5-Methylthioadenosine <=> Adenine + 5-Methylthio-D-ribose (rxn01021)
Pyruvate-flavodoxin oxidoreductase (EC 1.2.7.-)
  CO2 + Acetyl-CoA + H+ + Reducedferredoxin <=> CoA + Pyruvate + Oxidizedferredoxin (rxn05938)
S-adenosylmethionine synthetase (EC 2.5.1.6)
  H2O + ATP + L-Methionine => Phosphate + PPi + S-Adenosyl-L-methionine (rxn00126)
Methionine ABC transporter permease protein
  H2O [inside] + ATP [inside] + D-Methionine [outside] => ADP [inside] + Phosphate [inside] + H+ [inside] + D-Methionine [inside] (rxn05183)
  H2O [inside] + ATP [inside] + L-Methionine [outside] => ADP [inside] + Phosphate [inside] + L-Methionine [inside] + H+ [inside] (rxn05219)
  H2O [inside] + ATP [inside] + L-Methionine S-oxide [outside] => ADP [inside] + Phosphate [inside] + H+ [inside] + L-Methionine S-oxide [inside] (rxn05613)
  H2O [inside] + ATP [inside] + L-methionine R-oxide [outside] => ADP [inside] + Phosphate [inside] + H+ [inside] + L-methionine R-oxide [inside] (rxn05614)
Methionine ABC transporter substrate-binding protein
  H2O [inside] + ATP [inside] + D-Methionine [outside] => ADP [inside] + Phosphate [inside] + H+ [inside] + D-Methionine [inside] (rxn05183)
  H2O [inside] + ATP [inside] + L-Methionine [outside] => ADP [inside] + Phosphate [inside] + L-Methionine [inside] + H+ [inside] (rxn05219)
  H2O [inside] + ATP [inside] + L-Methionine S-oxide [outside] => ADP [inside] + Phosphate [inside] + H+ [inside] + L-Methionine S-oxide [inside] (rxn05613)
  H2O [inside] + ATP [inside] + L-methionine R-oxide [outside] => ADP [inside] + Phosphate [inside] + H+ [inside] + L-methionine R-oxide [inside] (rxn05614)
RTX toxin transporter, ATP-binding protein
  H2O [inside] + ATP [inside] + D-Methionine [outside] => ADP [inside] + Phosphate [inside] + H+ [inside] + D-Methionine [inside] (rxn05183)
  H2O [inside] + ATP [inside] + L-Methionine [outside] => ADP [inside] + Phosphate [inside] + L-Methionine [inside] + H+ [inside] (rxn05219)
  H2O [inside] + ATP [inside] + L-Methionine S-oxide [outside] => ADP [inside] + Phosphate [inside] + H+ [inside] + L-Methionine S-oxide [inside] (rxn05613)
  H2O [inside] + ATP [inside] + L-methionine R-oxide [outside] => ADP [inside] + Phosphate [inside] + H+ [inside] + L-methionine R-oxide [inside] (rxn05614)

Class: Amino Acids and Derivatives > Lysine, threonine, methionine, and cysteine